2-(4-morpholinyl)-8-phenyl-4H-1-benzopyran-4-one
Canis lupus familiaris, Comparative Toxicogenomics Database, MeSH C085911

Interactions in context:
- 2-(4-morpholinyl)-8-phenyl-4H-1-benzopyran-4-one inhibits the reaction [Norepinephrine results in increased activity of PIK3CG protein] (PMID 15958164)
- 2-(4-morpholinyl)-8-phenyl-4H-1-benzopyran-4-one inhibits the reaction [[Norepinephrine results in increased activity of PIK3CG protein] which results in increased chemical synthesis of phosphatidylinositol 3-phosphate] (PMID 15958164)
- 2-(4-morpholinyl)-8-phenyl-4H-1-benzopyran-4-one inhibits the reaction [Clonidine results in increased phosphorylation of PRKCZ protein] (PMID 15958164)
- 2-(4-morpholinyl)-8-phenyl-4H-1-benzopyran-4-one inhibits the reaction [Norepinephrine results in increased phosphorylation of PRKCZ protein] (PMID 15958164)

Effects on cell and tissue processes:
- 2-(4-morpholinyl)-8-phenyl-4H-1-benzopyran-4-one inhibits the reaction [Clonidine results in increased activation of protein kinase B activity], in Mesenteric Veins, Muscle, Smooth, Vascular (PMID 15958164)
- 2-(4-morpholinyl)-8-phenyl-4H-1-benzopyran-4-one inhibits the reaction [Norepinephrine results in increased activation of protein kinase B activity], in Mesenteric Veins, Muscle, Smooth, Vascular (PMID 15958164)
- [2-(4-morpholinyl)-8-phenyl-4H-1-benzopyran-4-one results in decreased regulation of vascular associated smooth muscle cell membrane depolarization] which results in decreased positive regulation of membrane depolarization, in Mesenteric Veins, Muscle, Smooth, Vascular (PMID 15958164)
- 2-(4-morpholinyl)-8-phenyl-4H-1-benzopyran-4-one results in decreased regulation of vascular associated smooth muscle cell membrane depolarization, in Mesenteric Veins, Muscle, Smooth, Vascular (PMID 15958164)
